(2-trans,6-trans)-farnesal (Homo sapiens): relations recorded in HumanCyc
The pairs below are inferred automatically from reactions and complexes. Any citations are for those, not for the pair itself.

(2-trans,6-trans)-farnesal is produced from S-[(2E,6E)-farnesyl]-L-cysteine zwitterion.